Causal activity model. Organism: Danio rerio.

1. activity of chd7 [PMID 36343670]
   occurs in: retinal neural layer [PMID 36343670]
   is causally upstream of or within step 4 (retinal cone cell development) [PMID 36343670]
   is causally upstream of or within, negative effect (-) step 2 (photoreceptor cell outer segment organization) [PMID 36343670]
   is causally upstream of or within, positive effect (+) step 3 (photoreceptor cell outer segment organization) [PMID 36343670]

2. photoreceptor cell outer segment organization
   occurs in: retinal rod cell [PMID 36343670]

3. photoreceptor cell outer segment organization
   occurs in: retinal cone cell [PMID 36343670]

4. retinal cone cell development
   occurs in: retinal cone cell [PMID 36343670]

Gene products: chd7

Model: retinal photoreceptor development enabled by chd7 Drer